MNXR159695: Transport via Proton Antiport (Ammonium Transporter Rh Type C Or Type B) into Extracellular Space

Reaction: PMF [side 1] + methylamine [side 2] = PMF [side 2] + methylamine [side 1]
Mass and charge balanced. Transport between compartments.

The same reaction in each source database:
- BiGG MMAte (Transport via Proton Antiport (Ammonium Transporter Rh Type C Or Type B) into Extracellular Space): H+ [extracellular] + Methylamine [cytosol] = H+ [cytosol] + Methylamine [extracellular]
- VMH MMAte: h [cytosol] + methylammonium [extracellular] => h [extracellular] + methylammonium [cytosol]
